Possible Homo sapiens genes, matched automatically to the figure's text: INA, RAN, AN

Caption: A view of L-homoserine biosynthesis pathway page. By clicking on more- or less-detail, users can manipulate the information shown on the page. For example, the most detailed output (A) shows the structures of the compounds. The links for the preceding L-aspartate biosynthesis pathway as well as for the successive biosynthesis pathways for L-methionine and L-threonine are highlighted in green color. The top right side panel shows links to Omics Viewer for uploading the expression data (B), and for pathway comparisons across various species (C) by accessing other publicly available metabolic pathway databases from http://pathways.cgrb.oregonstate.edu.
Paper: FragariaCyc: A Metabolic Pathway Database for Woodland Strawberry Fragaria vesca. Sushma Naithani, et al. Front Plant Sci. 2016;7:242. PMC4777718, F2
Pathway figure: A view of L-homoserine biosynthesis pathway page
